Organism: Pseudomonas aeruginosa PAO1
Location: Cytoplasmic
General function: regulation of transcription, DNA-templated
Specific function: sequence-specific DNA binding transcription factor activity, sequence-specific DNA binding, DNA binding

Protein: probable transcriptional regulator (PA4070)